Reaction: ATP:D-ribulose 1-phosphotransferase
KEGG reaction R12695

Equation
ATP + D-Ribulose <=> ADP + D-Ribulose 1-phosphate

Compounds
  ATP (C00002, C10H16N5O13P3)
  ADP (C00008, C10H15N5O10P2)
  D-Ribulose (C00309, C5H10O5)
  D-Ribulose 1-phosphate (C22337, C5H11O8P)

Substrate-product pairs
  ATP / ADP (RC00002)
  D-Ribulose / D-Ribulose 1-phosphate (RC01069)

Pathways
  Pentose and glucuronate interconversions (map00040)

Enzymes
  L-fuculokinase (EC 2.7.1.51)

Orthologs
  L-fuculokinase (fucK, K00879): E. coli fucK
